superpathway of hydrogen production

3 reactions in ModelSEED biochemistry, ordered through shared intermediates.

1. Hydrogen:NAD+ oxidoreductase (rxn05887): NAD + H2 <=> NADH + H+. EC 1.12.1.2, 1.12.1.5; dG'0 14.4 +/- 1.5 kcal/mol (dGPredictor)
2. bidirectional hydrogenase (rxn19908): H2 + Oxidized-ferredoxins <=> 2 H+ + Reduced-ferredoxins. EC 1.12.7.2
3. unnamed reaction (rxn45849): H2 + 2 Oxidized-ferredoxins <=> 2 H+ + 2 Reduced-ferredoxins. EC 1.12.7.2

Classes: Hydrogen Production; Generation of Precursor Metabolite and Energy

Contains: hydrogen oxidation II (aerobic, NAD); hydrogen production II; hydrogen production III; hydrogen production VIII